ICE2: pathway-derived functional interactions
Reactome functional interaction network. Organism: Homo sapiens.

- ICE2 is acted on by [activation] PCF11, SSU72, SUPT4H1, SUPT5H.
- ICE2 is acted on by [catalysis, same complex, shared input] CCNK, CCNT1, CCNT2, CDK7, CDK9, GTF2A1, GTF2A2, GTF2B, GTF2E1, GTF2E2, GTF2F1, GTF2F2, POLR2A, POLR2B, POLR2C, POLR2D, POLR2E, POLR2F, POLR2G, POLR2H, POLR2I, POLR2J, POLR2K, POLR2L, POU2F1, POU2F2, RPAP2, RPRD1A, RPRD1B, RPRD2, SNAPC1, SNAPC2, SNAPC3, SNAPC4, SNAPC5, SP1, TAF11, TAF13, TAF5, TAF6, TAF8, TAF9, TBP, ZNF143.
- ICE2 is functionally linked, without direction, to [same complex, shared input] INTS1, INTS10, INTS11, INTS12, INTS13, INTS14, INTS2, INTS3, INTS4, INTS5, INTS6, INTS7, INTS8, INTS9, NABP1, NABP2, NCBP1, NCBP2, PHAX, SRRT.
- ICE2 is functionally linked, without direction, to [same complex] ELL, ELL2, ELL3, ICE1, ZC3H8.